MNXR145032: Glutaryl CoAdihydrolipoamide S succinyltransferase

Reaction: glutaryl-CoA (MNXM1104451) + (R)-dihydrolipoamide (MNXM1277) = CoA (MNXM727276) + S-Glutaryldihydrolipoamide (MNXM740468)
Not balanced or not checked.
Compounds:
- glutaryl-CoA (MNXM1104451; chebi:57378), C26H37N7O19P3S, charge -5, SMILES CC(C)(COP(=O)([O-])OP(=O)([O-])OC[C@H]1O[C@@H](N2C=NC3=C2N=CN=C3N)[C@H](O)[C@@H]1OP(=O)([O-])[O-])[C@@H](O)C(=O)NCCC(=O)NCCSC(=O)CCCC(=O)[O-]
- (R)-dihydrolipoamide (MNXM1277; chebi:43711), C8H17NOS2, charge 0, SMILES NC(=O)CCCC[C@@H](S)CCS
- CoA (MNXM727276; chebi:57287), C21H32N7O16P3S, charge -4, SMILES CC(C)(COP(=O)([O-])OP(=O)([O-])OC[C@H]1O[C@@H](N2C=NC3=C2N=CN=C3N)[C@H](O)[C@@H]1OP(=O)([O-])[O-])[C@@H](O)C(=O)NCCC(=O)NCCS
- S-Glutaryldihydrolipoamide (MNXM740468; biggM:S_gtrdhdlp)
EC numbers: 2.3.1.61 (dihydrolipoyllysine-residue succinyltransferase)

The same reaction in each source database:
- BiGG GLCOASYNT (Glutaryl CoAdihydrolipoamide S succinyltransferase): Dihydrolipoamide C8H17NOS2 + Glutaryl-CoA mitochondria = Coenzyme A + S-Glutaryldihydrolipoamide
